Relations of Homo sapiens UBE2SP1 in Comparative Toxicogenomics Database, through Pathway Commons
Pathway Commons computed the links between genes from records about chemicals. Many just mean that two genes share a chemical or a treatment in the cited papers.

UBE2SP1 has its expression controlled by NAT10 [PMID 35877022].
UBE2SP1 is affected by aristolochic acid A [PMID 33212167]; sodium arsenite [PMID 34032870].